T-box(Ser) - Streptococcaceae
Streptococcaceae, RegPrecise 3

Biological process: Amino acid metabolism
Effector: Ser-tRNA
Regulator family: RF00230
Regulator type: RNA regulatory element
Genomes: Streptococcus pyogenes M1 GAS (1 genes); Streptococcus pneumoniae TIGR4 (1 genes); Streptococcus agalactiae 2603V/R (1 genes); Streptococcus mutans UA159 (1 genes); Streptococcus uberis 0140J (1 genes); Lactococcus lactis subsp. cremoris SK11 (1 genes); Lactococcus lactis subsp. lactis Il1403 (1 genes); Streptococcus thermophilus CNRZ1066 (1 genes); Streptococcus mitis B6 (1 genes); Streptococcus sanguinis SK36 (1 genes); Streptococcus suis 05ZYH33 (1 genes); Streptococcus gordonii str. Challis substr. CH1 (1 genes); Streptococcus dysgalactiae subsp. equisimilis GGS_124 (1 genes); Streptococcus equi subsp. zooepidemicus MGCS10565 (1 genes); Streptococcus gallolyticus UCN34 (1 genes)

Regulated gene orthologs, most conserved first:
- serS (Seryl-tRNA synthetase (EC 6.1.1.11)): 15 of 15 genomes (SPy1742, SP_0411, SAG0356, SMU.1886, SUB1489, LACR_1870, L150515, str0329, smi_1689, SSA_1925, SSU05_1782, SGO_1683, SDEG_1811, Sez_0418, GALLO_0346)
